DIG1 (SGD:S000005970)
Organism: Saccharomyces cerevisiae S288C
Type: Gene Ontology causal activity model

Annotated activities:
- DIG1 acts in negative regulation of transcription by RNA polymerase II (part of cellular response to pheromone) [genetic interaction: PMID 9860980]
- DIG1 acts in negative regulation of invasive growth in response to glucose limitation [genetic interaction: PMID 8918885]
- DIG1 acts in negative regulation of pseudohyphal growth [genetic interaction: PMID 9094309]
- DIG1 has transcription corepressor activity [direct assay: PMID 10825185]
Other statements:
- DIG1 (located in nucleus) [direct assay: PMID 8918885]
- DIG1 (part of Ste12p-Dig1p-Dig2p complex) [direct assay: PMID 16782869]
- DIG1 (part of Tec1p-Ste12p-Dig1p complex) [direct assay: PMID 16782869]